# Ethylenediamine Drug Metabolism (SMP0130508)

Organism: Homo sapiens
Category: Metabolite Pathway / Metabolic

## Description
Ethylenediamine is a drug that is not metabolized by the human body as determined by current research and biotransformer analysis. Ethylenediamine passes through the liver and is then excreted from the body mainly through the kidney.

## Proteins
Solute carrier organic anion transporter family member 1B1 (SLCO1B1, Q9Y6L6)

## Compounds and other labels in the diagram
Liver

## References
PMID 29126136, PMID 10358072, PMID 10601278, PMID 10644574